Caption: Study flowchart. MKL-1, functioning as a transcription factor, promoted the transcription of SLC3A2 and SLC7A11, the pivotal proteins of System Xc-. This led to an increase in the intracellular levels of glutathione (GSH), which in turn protected cancer cells from ferroptotic stress. Expression of MKL-1 was found to be suppressed by miR-149-5p, which also contributed to the process of ferroptosis in gastric cancer cells via this pathway. A further enhancement in the therapeutic effect of ferroptosis inducers on gastric cancer cells was achieved by constructing exosomes that overexpressed miR-149-5p and simultaneously transfected MKL-1 siRNA.
Paper: MKL-1 suppresses ferroptosis by activating system Xc- and increasing glutathione synthesis. Zhou-Tong Dai, et al. Int J Biol Sci. 2023;19(14):4457-4475. PMC10535709, F8
Pathway figure: MKL-1 suppresses ferroptosis by activating system Xc- and increasing glutathione synthesis
